# (Gal)2 (GalNAc)2 (LFuc)1 (Neu5Gc)3
KEGG glycan G04560

[Properties]
Mass: 1816.6
Composition: (Gal)2 (GalNAc)2 (LFuc)1 (Neu5Gc)3

[Cross-references]
CCSD
GlyTouCan: G95802SL
JCGGDB: JCGG-STR011041
